Pathway figure: Schematic representing the significant changes in gene expression in the lung of Keap1Δ2–3/Δ2–3;CctCre+ mice compared with Keap1flox/flox mice
Paper: Deletion of Keap1 in the Lung Attenuates Acute Cigarette Smoke–Induced Oxidative Stress and Inflammation. David J. Blake, et al. Am J Respir Cell Mol Biol. 2010 May;42(5):524-536. PMC2874439, F3
Automatic matches of the figure's words to Homo sapiens gene names (unchecked): BACH1, PRDX1, GCLM, CAT, GCLC, GPX2, AOX1, GSR, EPHX1, PRDX6, CBR1, ABCC1
Automatic matches of the figure's words to Mus musculus gene names (unchecked): Bach1, 106821731, Prdx1, Gclm, Cat, Gclc, Gpx2, Aox1, Gsr, Ephx1, Prdx6, Cbr1, Abcc1

Caption: Schematic representing the significant changes in gene expression in the lung of Keap1Δ2–3/Δ2–3;CctCre+ mice compared with Keap1flox/flox mice. Gene interactions were identified and described by Ingenuity Pathway Analysis (Ingenuity Systems). Genes indicated in green were significantly increased in expression in Keap1Δ2–3/Δ2–3;CctCre+ mice (fold change > 1.5). Genes indicated in red were significantly decreased in expression (fold change < 1.5). Genes indicated in white were not different between groups (n = 3). The X symbols represent genomic DNA. Abbreviations are as follows. ABCC1: ATP-binding cassette, sub-family C (CFTR/MRP) member 1; AOX1: aldehyde oxidase 1; ARE: antioxidant response element; BACH1: BTB and CNC homology 1; CAT: catalase; CBR1: carbonyl reductase 1; EPHX1: epoxide hydrolase 1; GCLC: glutamate-cysteine ligase catalytic subunit; GCLM: glutamate-cysteine ligase modifier subunit; GPX2: glutathione peroxidase 2; GSR: glutathione reductase; GST: glutathione S-transferase; OH-1: heme oxygenase-1; NQO1: NAD(P)H dehydrogenase, quinone 1; NRF2: nuclear erythroid 2 p45 related factor-2; PRDX6: peroxiredoxin 6; TXNRD1: thioredoxin reductase 1.
